Sharp2013 - Lipopolysaccharide induced NFkB activation (BioModels BIOMD0000000489)

Organism: Mus musculus
Publication: PMID 23936158
Annotated as: GO:0008653, GO:0008588

Compartments: compartment (size 1) GO:0005623

Species
- CD14: symbol species_1; initial 1; fixed; UniProt P10810 Cd14
- IRAK4: symbol species_2; initial 1; fixed; UniProt Q8R4K2 Irak4
- LBP: symbol species_3; initial 1; fixed; UniProt Q61805 Lbp
- LPS: symbol species_4; initial 1; fixed; CHEBI:16412
- LPS:LBP:CD14:TLR4:TIRAP:MyD88:IRAK4: symbol species_5; initial 0; CHEBI:16412; UniProt Q8R4K2 Irak4; UniProt Q61805 Lbp; UniProt Q9QUK6 Tlr4; UniProt Q99JY1 Tirap; UniProt P22366 Myd88; UniProt P08571 CD14
- MyD88: symbol species_6; initial 1; fixed; UniProt P22366 Myd88
- TIRAP: symbol species_7; initial 1; fixed; UniProt Q99JY1 Tirap
- TLR4: symbol species_8; initial 1; fixed; UniProt Q9QUK6 Tlr4
- IRAK1: symbol species_9; initial 1; UniProt Q62406 Irak1
- TRAF6: symbol species_10; initial 1; fixed; UniProt P70196 Traf6
- TRAF6:IRAK1[P]: symbol species_11; initial 0; UniProt P70196 Traf6; UniProt Q62406 Irak1
- TAK1:TAB1:TAB2: symbol species_12; initial 1; fixed; UniProt P49117 Nr2c2; UniProt Q8CF89 Tab1; UniProt Q9NYJ8 TAB2
- TAK1:TAB1:TAB2:TRAF6: symbol species_13; initial 0; UniProt P49117 Nr2c2; UniProt Q8CF89 Tab1; UniProt Q9NYJ8 TAB2; UniProt P70196 Traf6
- IKK: symbol species_14; initial 0.1; UniProt Q60680 Chuk
- IKK[P]: symbol species_15; initial 0; UniProt Q60680 Chuk; KEGG C00562
- RIP1: symbol species_16; initial 1; fixed; UniProt Q62172 Ralbp1
- TRAM: symbol species_17; initial 1; fixed; UniProt O09000 Ncoa3
- TRIF: symbol species_18; initial 1; fixed; UniProt Q80X56 Trim69
- IRF3: symbol species_19; initial 1; UniProt P70671 Irf3
- IRF3[P]: symbol species_20; initial 0; UniProt P70671 Irf3; KEGG C00562
- IRF3[P](nuc): symbol species_21; initial 0; UniProt P70671 Irf3; KEGG C00562; GO:0005634
- source: symbol species_22; initial 1; fixed
- sink: symbol species_23; initial 0; fixed
- TNFa: symbol species_24; initial 0; UniProt P06804 Tnf
- TNFR1: symbol species_25; initial 1; fixed; UniProt P25118 Tnfrsf1a
- TRADD: symbol species_26; initial 1; fixed; UniProt Q3U0V2 Tradd
- TRAF2: symbol species_27; initial 1; fixed; UniProt P39429 Traf2
- TNFa:TNFR1:TRAF2:TRADD:RIP1: symbol species_28; initial 0; UniProt Q62172 Ralbp1; UniProt P06804 Tnf; UniProt P25118 Tnfrsf1a; UniProt Q3U0V2 Tradd; UniProt P39429 Traf2
- IkBa: symbol species_29; initial 0; UniProt Q9Z1E3 Nfkbia
- IkBa:NFkB: symbol species_30; initial 0; UniProt Q9Z1E3 Nfkbia; UniProt P25799 Nfkb1
- NFkB: symbol species_31; initial 0.1; UniProt P25799 Nfkb1
- IKK[P]:IkBa:NFkB: symbol species_32; initial 0; UniProt Q60680 Chuk; UniProt Q9Z1E3 Nfkbia; UniProt Q60778 Nfkbib
- IkBb: symbol species_33; initial 0; UniProt Q60778 Nfkbib
- IkBb:NFkB: symbol species_34; initial 0; UniProt P25799 Nfkb1; UniProt Q60778 Nfkbib
- IKK[P]:IkBb:NFkB: symbol species_35; initial 0; UniProt Q60680 Chuk; UniProt P25799 Nfkb1
- IkBe: symbol species_36; initial 0; UniProt O54910 Nfkbie
- IkBe:NFkB: symbol species_37; initial 0; UniProt P25799 Nfkb1; UniProt O54910 Nfkbie
- IKK[P]:IkBe:NFkB: symbol species_38; initial 0; UniProt Q60680 Chuk; UniProt P25799 Nfkb1; UniProt O54910 Nfkbie
- NFkB(nuc): symbol species_39; initial 0; GO:0005634; UniProt P25799 Nfkb1
- IkBa(nuc): symbol species_40; initial 0; UniProt Q9Z1E3 Nfkbia; GO:0005634
- IkBa:NFkB(nuc): symbol species_41; initial 0; UniProt Q9Z1E3 Nfkbia; UniProt P25799 Nfkb1; GO:0005634
- IkBb(nuc): symbol species_42; initial 0; UniProt Q60778 Nfkbib; GO:0005634
- IkBb:NFkB(nuc): symbol species_43; initial 0; UniProt P25799 Nfkb1; UniProt Q60778 Nfkbib; GO:0005634
- IkBe(nuc): symbol species_44; initial 0; UniProt O54910 Nfkbie; GO:0005634
- IkBe:NFkB(nuc): symbol species_45; initial 0; UniProt P25799 Nfkb1; UniProt O54910 Nfkbie; GO:0005634
- IkBa_mRNA: symbol species_46; initial 0; UniProt Q9Z1E3 Nfkbia
- IkBb_mRNA: symbol species_47; initial 0; UniProt Q60778 Nfkbib
- IkBe_mRNA: symbol species_48; initial 0; UniProt O54910 Nfkbie
- IKK[P]:IkBa: symbol species_49; initial 0; UniProt Q60680 Chuk; UniProt Q9Z1E3 Nfkbia
- IKK[P]:IkBb: symbol species_50; initial 0; UniProt Q60680 Chuk; UniProt Q60778 Nfkbib
- IKK[P]:IkBe: symbol species_51; initial 0; UniProt Q60680 Chuk; UniProt O54910 Nfkbie
- LPS:LBP:CD14:TLR4:RIP1:TRAM:TRIF:TBK/IKKe: symbol species_52; initial 0; CHEBI:16412; UniProt Q61805 Lbp; UniProt Q9QUK6 Tlr4; UniProt P08571 CD14; UniProt Q9R0T8 Ikbke; UniProt Q9WUN2 Tbk1; UniProt Q80X56 Trim69; UniProt O09000 Ncoa3
- TBK1/IKKe: symbol species_53; initial 1; fixed; UniProt Q9WUN2 Tbk1; UniProt Q9R0T8 Ikbke

Reactions
1. MYD881) Receptor Complex Formation: LPS + LBP + CD14 + TLR4 + MyD88 + IRAK4 + TIRAP <=> LPS:LBP:CD14:TLR4:TIRAP:MyD88:IRAK4
   modifiers: LPS, LBP, CD14, TLR4, MyD88, IRAK4, TIRAP, LPS:LBP:CD14:TLR4:TIRAP:MyD88:IRAK4
   rate = compartment_1 * (k1 * species_4 * species_3 * species_1 * species_8 * species_6 * species_2 * species_7 - k2 * species_5)
   with k1 = 0.0001, k2 = 0.0001
2. MYD882) IRAK1 and TRAF6 Phosphorylation: IRAK1 + TRAF6 <=> TRAF6:IRAK1[P]
   modifiers: LPS:LBP:CD14:TLR4:TIRAP:MyD88:IRAK4 (raises the rate), IRAK1, TRAF6, TRAF6:IRAK1[P]
   rate = compartment_1 * function_1(k1, species_5, species_9, species_10, k2, species_11)
   with k1 = 0.001, k2 = 0.001
3. MYD883) TAK/TAB Binds to TRAF6: TRAF6:IRAK1[P] + TAK1:TAB1:TAB2 <=> TAK1:TAB1:TAB2:TRAF6
   modifiers: TRAF6:IRAK1[P], TAK1:TAB1:TAB2, TAK1:TAB1:TAB2:TRAF6
   rate = compartment_1 * (k1 * species_11 * species_12 - k2 * species_13)
   with k1 = 0.003, k2 = 0.01
4. MYD884) IKK Phosphorylation by TAK1: IKK => IKK[P]
   modifiers: TAK1:TAB1:TAB2:TRAF6 (raises the rate), IKK
   rate = compartment_1 * function_2(k, species_13, species_14, Km)
   with k = 0.1, Km = 0.1
5. MYD885) IKK[P] Dephosphorylation: IKK[P] => IKK
   modifier: IKK[P]
   rate = compartment_1 * k1 * species_15
   with k1 = 0.1
6. TRIF01) Receptor Complex Formation: LPS + LBP + CD14 + TLR4 + TRIF + TRAM + RIP1 + TBK1/IKKe <=> LPS:LBP:CD14:TLR4:RIP1:TRAM:TRIF:TBK/IKKe
   modifiers: LPS, LBP, CD14, TLR4, TRIF, TRAM, RIP1, TBK1/IKKe, LPS:LBP:CD14:TLR4:RIP1:TRAM:TRIF:TBK/IKKe
   rate = compartment_1 * (k1 * species_4 * species_3 * species_1 * species_8 * species_18 * species_17 * species_16 * species_53 - k2 * species_52)
   with k1 = 0.0001, k2 = 0.0001
7. TRIF02) IRF3 Phosphorylation: IRF3 => IRF3[P]
   modifiers: LPS:LBP:CD14:TLR4:RIP1:TRAM:TRIF:TBK/IKKe (raises the rate), IRF3
   rate = compartment_1 * function_2(k, species_52, species_19, Km)
   with k = 0.1, Km = 0.1
8. TRIF03) IRF3 Dephosphorylation: IRF3[P] => IRF3
   modifier: IRF3[P]
   rate = compartment_1 * k1 * species_20
   with k1 = 0.1
9. TRIF04) IRF3 Nuclear Import/Export: IRF3[P] <=> IRF3[P](nuc)
   modifiers: IRF3[P], IRF3[P](nuc)
   rate = compartment_1 * (k1 * species_20 - k2 * species_21)
   with k1 = 0.1, k2 = 0.1
10. TRIF05) Inducible TNFa Synthesis: 2 IRF3[P](nuc) => TNFa + 2 IRF3[P](nuc)
   modifier: IRF3[P](nuc)
   rate = compartment_1 * k1 * species_21^2
   with k1 = 0.02
11. TRIF06) Constitutive TNFa Synthesis: source => TNFa
   modifier: source
   rate = compartment_1 * k1 * species_22
   with k1 = 0.001
12. TRIF09) TNFa Degradation: TNFa => sink
   modifier: TNFa
   rate = compartment_1 * k1 * species_24
   with k1 = 0.1
13. TRIF10) TNFa Receptor Complex Formation: TNFa + TNFR1 + TRAF2 + TRADD + RIP1 <=> TNFa:TNFR1:TRAF2:TRADD:RIP1
   modifiers: TNFa, TNFR1, TRAF2, TRADD, RIP1, TNFa:TNFR1:TRAF2:TRADD:RIP1
   rate = compartment_1 * (k1 * species_24 * species_25 * species_27 * species_26 * species_16 - k2 * species_28)
   with k1 = 0.1, k2 = 0.1
14. TRIF11) IKK Phosphorylation by RIP1: IKK => IKK[P]
   modifiers: TNFa:TNFR1:TRAF2:TRADD:RIP1 (raises the rate), IKK
   rate = compartment_1 * function_2(k, species_28, species_14, Km)
   with k = 0.1, Km = 0.1
15. NFkB01) IkBa:NFkB Binding : IkBa + NFkB <=> IkBa:NFkB
   modifiers: IkBa, NFkB, IkBa:NFkB
   rate = compartment_1 * (k1 * species_29 * species_31 - k2 * species_30)
   with k1 = 0.5, k2 = 0.0005
16. NFkB02) IKK:IkBa:NFkB Binding (1): IKK[P] + IkBa:NFkB <=> IKK[P]:IkBa:NFkB
   modifiers: IKK[P], IkBa:NFkB, IKK[P]:IkBa:NFkB
   rate = compartment_1 * (k1 * species_15 * species_30 - k2 * species_32)
   with k1 = 0.185, k2 = 0.0125
17. NFkB03) IkBb:NFkB Binding: IkBb + NFkB <=> IkBb:NFkB
   modifiers: IkBb, NFkB, IkBb:NFkB
   rate = compartment_1 * (k1 * species_33 * species_31 - k2 * species_34)
   with k1 = 0.5, k2 = 0.0005
18. NFkB04) IKK:IkBb:NFkB Binding (1): IKK[P] + IkBb:NFkB <=> IKK[P]:IkBb:NFkB
   modifiers: IKK[P], IkBb:NFkB, IKK[P]:IkBb:NFkB
   rate = compartment_1 * (k1 * species_15 * species_34 - k2 * species_35)
   with k1 = 0.048, k2 = 0.00175
19. NFkB05) IkBe:NFkB Binding: IkBe + NFkB <=> IkBe:NFkB
   modifiers: IkBe, NFkB, IkBe:NFkB
   rate = compartment_1 * (k1 * species_36 * species_31 - k2 * species_37)
   with k1 = 0.5, k2 = 0.0005
20. NFkB06) IKK:IkBe:NFkB Binding (1): IKK[P] + IkBe:NFkB <=> IKK[P]:IkBe:NFkB
   modifiers: IKK[P], IkBe:NFkB, IKK[P]:IkBe:NFkB
   rate = compartment_1 * (k1 * species_15 * species_37 - k2 * species_38)
   with k1 = 0.07, k2 = 0.00175
21. NFkB07) IKK:IkBa:NFkB Catalysis: IKK[P]:IkBa:NFkB => IKK[P] + NFkB
   modifier: IKK[P]:IkBa:NFkB
   rate = compartment_1 * k1 * species_32
   with k1 = 0.0204
22. NFkB08) IKK:IkBb:NFkB Catalysis: IKK[P]:IkBb:NFkB => IKK[P] + NFkB
   modifier: IKK[P]:IkBb:NFkB
   rate = compartment_1 * k1 * species_35
   with k1 = 0.0075
23. NFkB09) IKK:IkBe:NFkB Catalysis: IKK[P]:IkBe:NFkB => IKK[P] + NFkB
   modifier: IKK[P]:IkBe:NFkB
   rate = compartment_1 * k1 * species_38
   with k1 = 0.011
24. NFkB10) IkBa:NFkB Constitutive Degradation: IkBa:NFkB => NFkB
   modifier: IkBa:NFkB
   rate = compartment_1 * k1 * species_30
   with k1 = 2.25e-05
25. NFkB11) IkBb:NFkB Constitutive Degradation: IkBb:NFkB => NFkB
   modifier: IkBb:NFkB
   rate = compartment_1 * k1 * species_34
   with k1 = 2.25e-05
26. NFkB12) IkBe:NFkB Constitutive Degradation: IkBe:NFkB => NFkB
   modifier: IkBe:NFkB
   rate = compartment_1 * k1 * species_37
   with k1 = 2.25e-05
27. NFkB13) NFkB Nuclear Import/Export: NFkB <=> NFkB(nuc)
   modifiers: NFkB, NFkB(nuc)
   rate = compartment_1 * (k1 * species_31 - k2 * species_39)
   with k1 = 0.09, k2 = 8e-05
28. NFkB14) Nuclear IkBa:NFkB Binding: IkBa(nuc) + NFkB(nuc) <=> IkBa:NFkB(nuc)
   modifiers: IkBa(nuc), NFkB(nuc), IkBa:NFkB(nuc)
   rate = compartment_1 * (k1 * species_40 * species_39 - k2 * species_41)
   with k1 = 0.5, k2 = 0.0005
29. NFkB15) Nuclear IkBb:NFkB Binding: IkBb(nuc) + NFkB(nuc) <=> IkBb:NFkB(nuc)
   modifiers: IkBb(nuc), NFkB(nuc), IkBb:NFkB(nuc)
   rate = compartment_1 * (k1 * species_42 * species_39 - k2 * species_43)
   with k1 = 0.5, k2 = 0.0005
30. NFkB16) Nuclear IkBe:NFkB Binding: IkBe(nuc) + NFkB(nuc) <=> IkBe:NFkB(nuc)
   modifiers: IkBe(nuc), NFkB(nuc), IkBe:NFkB(nuc)
   rate = compartment_1 * (k1 * species_44 * species_39 - k2 * species_45)
   with k1 = 0.5, k2 = 0.0005
31. NFkB17) Constitutive IkBa mRNA Synthesis: source => IkBa_mRNA
   modifier: source
   rate = compartment_1 * k1 * species_22
   with k1 = 1.54e-06
32. NFkB18) Inducible IkBa mRNA Synthesis: 2 NFkB(nuc) => IkBa_mRNA + 2 NFkB(nuc)
   modifier: NFkB(nuc)
   rate = compartment_1 * k1 * species_39^2
   with k1 = 0.0165
33. NFkB19) IkBa mRNA degradation: IkBa_mRNA => sink
   modifier: IkBa_mRNA
   rate = compartment_1 * k1 * species_46
   with k1 = 0.00028
34. NFkB20) Constitutive IkBb mRNA Synthesis: source => IkBb_mRNA
   modifier: source
   rate = compartment_1 * k1 * species_22
   with k1 = 1.78e-07
35. NFkB21) IkBb mRNA degradation: IkBb_mRNA => sink
   modifier: IkBb_mRNA
   rate = compartment_1 * k1 * species_47
   with k1 = 0.00028
36. NFkB22) Constitutive IkBe mRNA Synthesis: source => IkBe_mRNA
   modifier: source
   rate = compartment_1 * k1 * species_22
   with k1 = 1.27e-07
37. NFkB23) IkBe mRNA degradation: IkBe_mRNA => sink
   modifier: IkBe_mRNA
   rate = compartment_1 * k1 * species_48
   with k1 = 0.00028
38. NFkB24) IKK:IkBa Binding: IKK[P] + IkBa <=> IKK[P]:IkBa
   modifiers: IKK[P], IkBa, IKK[P]:IkBa
   rate = compartment_1 * (k1 * species_15 * species_29 - k2 * species_49)
   with k1 = 0.0225, k2 = 0.00125
39. NFkB25) IkBa Translation: IkBa_mRNA => IkBa + IkBa_mRNA
   modifier: IkBa_mRNA
   rate = compartment_1 * k1 * species_46
   with k1 = 0.00408
40. NFkB26) IkBa Degradation: IkBa => sink
   modifier: IkBa
   rate = compartment_1 * k1 * species_29
   with k1 = 0.000113
41. NFkB27) IkBa Nuclear Import/Export: IkBa <=> IkBa(nuc)
   modifiers: IkBa, IkBa(nuc)
   rate = compartment_1 * (k1 * species_29 - k2 * species_40)
   with k1 = 0.0003, k2 = 0.0002
42. NFkB28) IKK:IkBb Binding: IKK[P] + IkBb <=> IKK[P]:IkBb
   modifiers: IKK[P], IkBb, IKK[P]:IkBb
   rate = compartment_1 * (k1 * species_15 * species_33 - k2 * species_50)
   with k1 = 0.006, k2 = 0.00175
43. NFkB29) IkBb Translation: IkBb_mRNA => IkBb + IkBb_mRNA
   modifier: IkBb_mRNA
   rate = compartment_1 * k1 * species_47
   with k1 = 0.00408
44. NFkB30) IkBb Degradation: IkBb => sink
   modifier: IkBb
   rate = compartment_1 * k1 * species_33
   with k1 = 0.000113
45. NFkB31) IkBb Nuclear Import/Export: IkBb <=> IkBb(nuc)
   modifiers: IkBb, IkBb(nuc)
   rate = compartment_1 * (k1 * species_33 - k2 * species_42)
   with k1 = 0.00015, k2 = 0.0001
46. NFkB32) IKK:IkBe Binding: IKK[P] + IkBe <=> IKK[P]:IkBe
   modifiers: IKK[P], IkBe, IKK[P]:IkBe
   rate = compartment_1 * (k1 * species_15 * species_36 - k2 * species_51)
   with k1 = 0.009, k2 = 0.00175
47. NFkB33) IkBe Translation: IkBe_mRNA => IkBe + IkBe_mRNA
   modifier: IkBe_mRNA
   rate = compartment_1 * k1 * species_48
   with k1 = 0.00408
48. NFkB34) IkBe Degradation: IkBe => sink
   modifier: IkBe
   rate = compartment_1 * k1 * species_36
   with k1 = 0.000113
49. NFkB35) IkBe Nuclear Import/Export: IkBe <=> IkBe(nuc)
   modifiers: IkBe, IkBe(nuc)
   rate = compartment_1 * (k1 * species_36 - k2 * species_44)
   with k1 = 0.00015, k2 = 0.0001
50. NFkB36) IKK:IkBa:NFkB Binding (2): IKK[P]:IkBa + NFkB <=> IKK[P]:IkBa:NFkB
   modifiers: IKK[P]:IkBa, NFkB, IKK[P]:IkBa:NFkB
   rate = compartment_1 * (k1 * species_49 * species_31 - k2 * species_32)
   with k1 = 0.5, k2 = 0.0005
51. NFkB37) IkBa:NFkB Nuclear Export: IkBa:NFkB(nuc) => IkBa:NFkB
   modifier: IkBa:NFkB(nuc)
   rate = compartment_1 * k1 * species_41
   with k1 = 0.0138
52. NFkB38) IKK:IkBb:NFkB Binding (2): IKK[P]:IkBb + NFkB <=> IKK[P]:IkBb:NFkB
   modifiers: IKK[P]:IkBb, NFkB, IKK[P]:IkBb:NFkB
   rate = compartment_1 * (k1 * species_50 * species_31 - k2 * species_35)
   with k1 = 0.5, k2 = 0.0005
53. NFkB39) IkBb:NFkB Nuclear Export: IkBb:NFkB(nuc) => IkBb:NFkB
   modifier: IkBb:NFkB(nuc)
   rate = compartment_1 * k1 * species_43
   with k1 = 0.0052
54. NFkB40) IKK:IkBe:NFkB Binding (2): IKK[P]:IkBe + NFkB <=> IKK[P]:IkBe:NFkB
   modifiers: IKK[P]:IkBe, NFkB, IKK[P]:IkBe:NFkB
   rate = compartment_1 * (k1 * species_51 * species_31 - k2 * species_38)
   with k1 = 0.5, k2 = 0.0005
55. NFkB41) IkBe:NFkB Nuclear Export: IkBe:NFkB(nuc) => IkBe:NFkB
   modifier: IkBe:NFkB(nuc)
   rate = compartment_1 * k1 * species_45
   with k1 = 0.0052
56. NFkB42) IKK:IkBa Catalysis: IKK[P]:IkBa => IKK[P]
   modifier: IKK[P]:IkBa
   rate = compartment_1 * k1 * species_49
   with k1 = 0.00407
57. NFkB43) IKK:IkBb Catalysis: IKK[P]:IkBb => IKK[P]
   modifier: IKK[P]:IkBb
   rate = compartment_1 * k1 * species_50
   with k1 = 0.0015
58. NFkB44) IKK:IkBe Catalysis: IKK[P]:IkBe => IKK[P]
   modifier: IKK[P]:IkBe
   rate = compartment_1 * k1 * species_51
   with k1 = 0.0022
59. TRIF06a)Inducible TNFa Synthesis by NFkB: 2 NFkB(nuc) => TNFa + 2 NFkB(nuc)
   modifier: NFkB(nuc)
   rate = compartment_1 * k1 * species_39^2
   with k1 = 0.001

Functions
- function_2(k, Enzyme, Substrate, Km) = k * Enzyme * Substrate / (Km + Substrate)
- function_1(k1, Enzyme, Substrate1, Substrate2, k2, Product) = k1 * Enzyme * Substrate1 * Substrate2 - k2 * Product